Ligand: cyclic GMP
Type: metabolite

Targets:
- CNGA1 [CNGA1] (activator, agonist; pKi 4.1-4.2; human; PMID 12467592, 7530019, 1379636, 7479749, 9512030, 7526403, 9874685)
- CNGA2 [Cnga2] (activator, agonist; pEC50 5.6-5.8; rat; PMID 7522482, 7522325, 22786723)
- CNGA3 [CNGA3] (activator, agonist; pKd 4.7-5.6; human; PMID 8814292, 9517456, 12730238)
- CNGA3 [Cnga3] (activator, agonist; pKd 5.5; rat; PMID 11387380)
- HCN2 [Hcn2] (activator, agonist; pKi 5.2; mouse; PMID 9634236)
- phosphodiesterase 2A [PDE2A] (activator, activation, non-selective; human)
- phosphodiesterase 3A [PDE3A] (inhibitor, inhibition, selective; human)
- phosphodiesterase 3B [PDE3B] (inhibitor, inhibition, selective; human)